Curated chemical-gene interactions, Comparative Toxicogenomics Database
Organism: Rattus norvegicus

Effects on cell and tissue processes:
- [Dronabinol results in increased chemosensory behavior] which results in increased susceptibility to the compound (PMID 26875756)

Compound: N-(1-amino-3,3-dimethyl-1-oxobutan-2-yl)-1-pentyl-1H-indazole-3-carboxamide (MeSH C586093)
